Candidate Homo sapiens genes, from OCR of the figure and alias matching: FAS, HOTAIR, LINC01433, FADD, UCA1, CTNNB1, MTOR, SNHG5
Candidate Mus musculus genes, from OCR of the figure and alias matching: Fas, Fasl, Hotair, Fadd, Ctnnb1, Mtor, Snhg5, Hif1a, ba, Mp

Caption: LncRNAs regulate chemoresistance through apoptosis. There are two apoptosis pathways, i.e. extrinsic pathway and intrinsic pathway (mitochondrial pathway). ①-② LncRNAs act as a ceRNA, directly bind to mRNAs or proteins, and regulate multidrug resistance (MDR) through extrinsic and intrinsic pathways of apoptosis. ③-⑤ LncRNAs also regulate apoptosis-mediated MDR through PI3K/AKT, Wnt/β-catenin, Hippo, and HIF-1α signaling pathways
Paper: Long non-coding RNAs towards precision medicine in gastric cancer: early diagnosis, treatment, and drug resistance. Li Yuan, et al. Mol Cancer. 2020;19:96. PMC7251695, F1
Pathway figure: LncRNAs regulate chemoresistance through apoptosis
